A KEGG ortholog group

This ortholog is low affinity tryptophan permease.
KEGG ortholog K03836
Symbol: tnaB

Genes in model organisms:
Escherichia coli K-12 MG1655: tnaB
